4'-Hydroxyacetophenone (cpd07586) in ModelSEED biochemistry

formula C8H8O2, charge 0, mass 136.0; SMILES CC(=O)c1ccc(O)cc1; InChIKey TXFPEBPIARQUIG-UHFFFAOYSA-N

Synonyms: (4-Hydroxyphenyl)ethan-1-one; (4-hydroxyphenyl)ethan-1-one; 1-(4-hydroxyphenyl)ethanone; 4-Acetylphenol; 4-Hydroxyacetophenone; 4-hydroxyacetophenone; p-hydroxyacetophenone; Methyl p-hydroxyphenyl ketone

KEGG C10700; MetaCyc CPD-10598; ChEBI 28032

Formed in:
- O2 + 4,4'-Dihydroxy-alpha-methylstilbene => p-Hydroxybenzaldehyde + 4'-Hydroxyacetophenone (rxn04695, EC 1.3.-.-)
- NAD + 1-(4'-Hydroxyphenyl)ethanol <=> NADH + H+ + 4'-Hydroxyacetophenone (rxn04700, EC 1.1.1.-)
- NAD + S-1-(4-hydroxyphenyl)-ethanol <=> NADH + H+ + 4'-Hydroxyacetophenone (rxn25871, EC 1.1.1.-)
Consumed in:
- NADPH + O2 + 4'-Hydroxyacetophenone => H2O + NADP + 4-Hydroxyphenylacetate (rxn04701, EC 1.14.13.84)
- O2 + 4'-Hydroxyacetophenone + NADH-P-OR-NOP <=> H2O + 4-Hydroxyphenylacetate + NAD-P-OR-NOP (rxn17098, EC 1.14.13.84)
- 2 H2O + ATP + CO2 + 4'-Hydroxyacetophenone <=> 2 Phosphate + AMP + 3 H+ + 4-hydroxybenzoyl-acetate (rxn25872)
- NADH + O2 + 4'-Hydroxyacetophenone => H2O + NAD + 4-Hydroxyphenylacetate (rxn35621, EC 1.14.13.84)
- NADPH + O2 + H+ + 4'-Hydroxyacetophenone => H2O + NADP + 4-Hydroxyphenyl acetate (rxn39780)
- O2 + H+ + 4'-Hydroxyacetophenone + NADH-P-OR-NOP <=> H2O + 4-Hydroxyphenyl acetate + NAD-P-OR-NOP (rxn60115)